Organism: Homo sapiens
Source: HPMR, subsubclass

Members (7):
KLRC1, KLRC2, KLRC3, KLRC4, KLRD1, KLRG1, KLRK1

Category: Killer cell lectin-like receptor